MNXR175425: 2,3,4-saturated fatty acyl-[ACP] dehydrogenase

Reaction: a trans-2-enoyl-[acyl-carrier protein] (MNXM162559) + 2 H(+) (MNXM1) + NADPH (MNXM738702) = NADP(+) (MNXM5) + Saturated-Fatty-Acyl-ACPs (MNXM739118)
Mass and charge balanced.
Compounds:
- a trans-2-enoyl-[acyl-carrier protein] (MNXM162559; metacycM:TRANS-D2-ENOYL-ACP), C18H28N3O9PS*3, charge -1, SMILES [*]C/C=C/C(=O)SCCNC(=O)CCNC(=O)[C@H](O)C(C)(C)COP(=O)([O-])OC[C@H](N[*])C([*])=O
- H(+) (MNXM1; mnx:PROTON), H, charge 1, SMILES [H+]
- NADPH (MNXM738702; chebi:57783), C21H26N7O17P3, charge -4, SMILES NC(=O)C1=CN([C@@H]2O[C@H](COP(=O)([O-])OP(=O)([O-])OC[C@H]3O[C@@H](N4C=NC5=C4N=CN=C5N)[C@H](OP(=O)([O-])[O-])[C@@H]3O)[C@@H](O)[C@H]2O)C=CC1
- NADP(+) (MNXM5; chebi:58349), C21H25N7O17P3, charge -3, SMILES NC(=O)C1=CC=C[N+]([C@@H]2O[C@H](COP(=O)([O-])OP(=O)([O-])OC[C@H]3O[C@@H](N4C=NC5=C4N=CN=C5N)[C@H](OP(=O)([O-])[O-])[C@@H]3O)[C@@H](O)[C@H]2O)=C1
- Saturated-Fatty-Acyl-ACPs (MNXM739118; seedM:cpd28167), C18H31N3O9PS*3, charge 0, SMILES [*]CCCC(=O)SCCNC(=O)CCNC(=O)[C@H](O)C(C)(C)COP(=O)([O-])OC[C@H]([NH2+][*])C([*])=O
EC numbers: 1.3.1.10 (enoyl-[acyl-carrier-protein] reductase (NADPH, Si-specific)); 1.3.1.104 (enoyl-[acyl-carrier-protein] reductase)

The same reaction in each source database:
- ModelSEED rxn19653 (2,3,4-saturated fatty acyl-[ACP] dehydrogenase; 2,3,4-saturated fatty acyl-[acp] dehydrogenase; ENOYL-ACP-REDUCT-NADPH-RXN.c): NADP + Saturated-Fatty-Acyl-ACPs = NADPH + H+ + trans-2,3-Dehydroacyl-[acyl-carrier protein]
- ModelSEED rxn38093 (2,3,4-saturated fatty acyl-[ACP] dehydrogenase; 2,3,4-saturated fatty acyl-[acp] dehydrogenase; ENOYL-ACP-REDUCT-NADPH-RXN.d): NADP + Saturated-Fatty-Acyl-ACPs = NADPH + trans-2,3-Dehydroacyl-[acyl-carrier protein]
